Automatic matches of the figure's words to Homo sapiens gene names (unchecked): ATF2, JUN, PRD, TRIM25, IRF3, MAVS, IRF7, TBK1, TRAF6, IFNAR1, IFNAR2, JAK1, STAT1, TYK2, RNASEL
Automatic matches of the figure's words to Mus musculus gene names (unchecked): Atf2, Jun, Trim25, Irf3, Mavs, Irf7, Tbk1, Traf6, Ifnar1, Ifnar2, Jak1, Stat1, Irf9, Tyk2, Stat2, Rnasel

Caption: Coronavirus RNA in the cytoplasm is sensed by the cytoplasmic RNA sensors RIG-I and MDA5. Sensing of viral RNA triggers conformational changes in these sensors and results in the recruitment of downstream effector proteins. MAVS interacts with RIG-I or MDA5 through CARD domains to recruit the downstream kinases TBK1 and IKKε for phosphorylation of interferon-regulatory factor 3 (IRF3) and IRF7. MAVS activation also recruits TNF receptor-associated factor 6 (TRAF6), which serves as an adaptor for the IKK complex (NEMO, IKKα and IKKβ). The IKK complex phosphorylates NF-κB canonical inhibitor, IκB, which results in IκB degradation and activation of NF-κB. IRF3, IRF7 and NF-κB translocate to the nucleus and interact with the corresponding positive regulatory domain (PRD). IRF3 and IRF7 bind PRD I/PRD III, NF-κB binds PRD II, and AP-1 (a heterodimer of JUN and ATF2) binds PRD IV on the interferon-β (IFNβ) promoter to form the interferon enhanceosome for induction of IFNβ expression. IFNβ is secreted and interacts with the IFNα/β receptor (IFNAR; comprising the IFNAR1 and IFNAR2 subunits) in an autocrine or a paracrine manner. Binding of interferon to IFNAR activates the signal transducer and activator of transcription 1 (STAT1) and STAT2 kinases, Janus kinase 1 (JAK1) and the tyrosine kinase TYK2. Phosphorylated STAT1 and STAT2 associate with IRF9 to form ISGF3, which translocates to the nucleus and interacts with the interferon-stimulated response element (ISRE) promoter to drive the expression of downstream interferon-stimulated genes (ISGs). ISGs perform different antiviral functions. The example depicted in the figure is the 2′-5′-oligoadenylate synthetase (OAS)–RNase L pathway. OAS interacts with viral RNA and catalyses the formation of 2′-5′-oligoadenylate (2-5A) from ATP. 2-5A is a secondary messenger that activates RNase L to drive viral RNA degradation. Viral proteins of severe acute respiratory syndrome coronavirus 2 (SARS-CoV-2) and related coronaviruses shown in the figure interfere with interferon production and signalling at different steps. Viral proteins (depicted in red) are from SARS-CoV-2 unless otherwise specified. MERS-CoV, Middle East respiratory syndrome coronavirus; N, nucleocapsid protein; nsp, non-structural protein; ORF, open reading frame protein.
Paper: Immune dysregulation and immunopathology induced by SARS-CoV-2 and related coronaviruses — are we our own worst enemy?. Lok-Yin Roy Wong, et al. Nat Rev Immunol. 2022;22(1):47-56. PMC8617551, F2
Pathway figure: Antagonism of interferon signalling by SARS-CoV-2 and related coronaviruses
